2-hydroxyoctadecanoyl-CoA (cpd40382) in ModelSEED biochemistry

formula C39H66N7O18P3S, charge -4; SMILES CCCCCCCCCCCCCCCCC(O)C(=O)SCCNC(=O)CCNC(=O)[C@H](O)C(C)(C)COP(=O)([O-])OP(=O)([O-])OC[C@H]1O[C@@H](n2cnc3c(N)ncnc32)[C@H](O)[C@@H]1OP(=O)([O-])[O-]; InChIKey OJQMIXCIJFLULT-WRPLWBMRSA-J

Synonyms: 2-OH-C18:0-CoA(4-); 2-OH-stearoyl-CoA(4-); 2-hydroxy-C18:0-CoA(4-); 2-hydroxyoctadecanoyl-CoA(4-); 2-hydroxyoctadecanoyl-coenzyme A(4-); 2-hydroxystearoyl-coenzyme A(4-); 3'-phosphonatoadenosine 5'-{3-[(3R)-3-hydroxy-4-{[3-({2-[(2-hydroxyoctadecanoyl)sulfanyl]ethyl}amino)-3-oxopropyl]amino}-2,2-dimethyl-4-oxobutyl] diphosphate}

ChEBI 74116

Formed in:
- O2 + 2-Oxoglutarate + strcoa => CO2 + Succinate + 2-hydroxyoctadecanoyl-CoA (rxn53739)
Consumed in:
- Sphinganine + 2-hydroxyoctadecanoyl-CoA <=> CoA + H+ + N-(2-hydroxyoctadecanoyl)-sphinganine (rxn50526)
- 2-hydroxyoctadecanoyl-CoA <=> Formyl-CoA + heptadecanal (rxn53845)